Reaction: H(+) (MNXM1) + 2',7-dihydroxy-4',5'-methylenedioxyisoflavone (MNXM6059) + NADPH (MNXM738702) = NADP(+) (MNXM5) + (+)-Sophorol (MNXM6486)
Mass and charge balanced.

The same reaction in each source database:
- KEGG: 2',7-Dihydroxy-4',5'-methylenedioxyisoflavone + NADPH + H+ <=> (+)-Sophorol + NADP+
- ModelSEED: NADPH + 2 H+ + 2',7-Dihydroxy-4',5'-methylenedioxyisoflavone = NADP + (+)-Sophorol

Names: (+)-sophorol:NADP+ oxidoreductase; 2'-hydroxyisoflavone reductase
EC numbers: 1.3.1.45 (2'-hydroxyisoflavone reductase)
Source identifiers: KEGG R07747, ModelSEED rxn39855
MetaNetX MNXR111340
